Pathway figure: Gene expression analysis of thyroid hormone synthesis pathway
Paper: A Transcriptomic Study of Maternal Thyroid Adaptation to Pregnancy in Rats. Ji-Long Liu, et al. Int J Mol Sci. 2015 Nov;16(11):27339-27349. PMC4661888, F3
Automatic matches of the figure's words to Homo sapiens gene names (unchecked): DUOX2, TSHR, TPO, DUOXA2, TG

Caption: Gene expression analysis of thyroid hormone synthesis pathway. (A) Visualization of the thyroid hormone synthesis pathway. Rectangular nodes represent genes and circular nodes denote small molecules. Edges represent reactions derived from KEGG pathway rno04918. This graph is generated using the Cytoscape software. TSH, thyroid stimulating hormone; TSHR, thyroid stimulating hormone receptor. SLC5A5, solute carrier family 5 member 5; SLC26A4, solute carrier family 26 member 4; TG, thyroglobulin; TPO, thyroperoxidase; DUOXA2, dual oxidases A2; DUOX2, dual oxidases 2; (B) Bar plot showing fold change values based on RNA-seq data. None of these genes were differentially expressed according to the criteria of fold change > 2 and adjusted p-value < 0.01.
